Reaction: 2-hexadecanoyl-sn-glycerol 3-phosphate (MNXM1370218) [side 1] = 2-hexadecanoyl-sn-glycerol 3-phosphate (MNXM1370218) [side 2]
Mass and charge balanced. Transport between compartments.
Compounds:
- 2-hexadecanoyl-sn-glycerol 3-phosphate (MNXM1370218; seedM:cpd15355)

The same reaction in each source database:
- ModelSEED: 2-hexadecanoyl-sn-glycerol 3-phosphate [outside] = 2-hexadecanoyl-sn-glycerol 3-phosphate [inside]

Names: 2-Acyl-sn-glycero-3-phosphatidate (n-C16:0) transporter via facilitated diffusion (periplasm); 2-Acyl-sn-glycero-3-phosphatidate (n-C16:0) transporter via facilitated diffusion; 2AGPA160tipp

Source identifiers: ModelSEED rxn07935
MetaNetX MNXR198845
